IGFBP4 (insulin-like growth factor binding protein 4)
Signalling relations curated in SPIKE. Organism: Homo sapiens.

- Upstream: ESR1 activates (+) IGFBP4 by transcription regulation [Wang 2004, PMID 14605097]
- Interacts with: IGF2 (IP) [PMID 16189514]; HK3 (IP) [PMID 16189514]